Endoplasmic reticulum stress in innate immune cells - a significant contribution to non-alcoholic fatty liver disease
Endoplasmic reticulum stress in innate immune cells - a significant contribution to non-alcoholic fatty liver disease. Liangliang Zhou, et al. Front Immunol. 2022;13:951406. PMC9361020, F3

Endoplasmic reticulum stress in Kupffer cells. Under metabolic and inflammatory conditions, the UPR signaling pathway is activated in the ER. In macrophages, TLR signaling pathway induces ER stress, and TLR2 and TLR4 induce activation of IRE1α, followed by activation of xbp1, through a mechanism that requires the NADPH oxidase NOX2 and TRAF6. ATF6, by mediating a proinflammatory synergy between ER stress and TLR activation is involved in the development of liver injury. The TLR signaling pathway adaptively inhibits the ATF4-CHOP branch of the UPR in a TRIF-dependent manner. Activated KCs then release cytokines such as TNF to act synergistically with other immune cells to exacerbate hepatic steatosis and fibrosis. TLR, toll-like receptor; TRAF6, TNF receptor-associated 6; TRIF, TIR structural domain-containing adapter-induced interferon-β.

Candidate Homo sapiens genes, from OCR of the figure and alias matching: IL1B, TRAF6, ATF6
